Action of Isoflavone Derived from Soy-Based Tempeh as an Antioxidant and Breast Cancer Inhibitor via Potential Upregulation of miR-7-5p: A Multimodal Analysis Integrating Pharmacoinformatics and Cellular Studies
Mechanism of Action of Isoflavone Derived from Soy-Based Tempeh as an Antioxidant and Breast Cancer Inhibitor via Potential Upregulation of miR-7-5p: A Multimodal Analysis Integrating Pharmacoinformatics and Cellular Studies. Fahrul Nurkolis, et al. Antioxidants (Basel). 2024 Jun;13(6). PMC11200984, F6

Biomechanism of SBT-P and derived isoflavones in breast cancer pathway modulation

Automatic matches of the figure's words to Homo sapiens gene names (unchecked): PARP1, EGFR, IGF1R, ABCC1, CDK1, ROS1, BAX, SMAD4, SMAD2, SMAD3, MTOR, STAT3, PTEN
